Organism: Mycobacterium marinum (strain ATCC BAA-535 / M)

Sub-pathway: phosphatidylethanolamine from CDP-diacylglycerol
Step 2 of 2: Phosphatidylserine decarboxylase proenzyme, gene psd (MMAR_0754), UniProt B2HQP4, EC 4.1.1.65
  a 1,2-diacyl-sn-glycero-3-phospho-L-serine + H(+) = a 1,2-diacyl-sn-glycero-3-phosphoethanolamine + CO2 [RHEA:20828]
  Cofactors: pyruvate
  Location: Cell membrane; Peripheral membrane protein
  Function: Catalyzes the formation of phosphatidylethanolamine (PtdEtn) from phosphatidylserine (PtdSer).
  Evidence for the pathway: by sequence model

Pathway: phosphatidylethanolamine biosynthesis (phospholipid metabolism) in Mycobacterium marinum (strain ATCC BAA-535 / M).
